TPM3P8 (Homo sapiens): relations recorded in Comparative Toxicogenomics Database

TPM3P8 is affected by isobutanol [PMID 29432896].